D-ribose degradation in Klebsiella pneumoniae subsp. pneumoniae (strain ATCC 700721 / MGH 78578)

Class: Carbohydrate metabolism

Sub-pathway: D-ribose 5-phosphate from beta-D-ribopyranose
Step 1 of 2: D-ribose pyranase, gene rbsD (KPN78578_41120), UniProt A6TG52, EC 5.4.99.62
  beta-D-ribopyranose = beta-D-ribofuranose [RHEA:25432]
  Location: Cytoplasm
  Evidence for the pathway: by sequence model
